Organism: Pseudomonas aeruginosa PAO1
Location: Cytoplasmic
General function: RNA metabolic process, regulation of DNA-templated transcription, elongation
Specific function: DNA binding, RNA polymerase binding

Protein: transcription elongation factor GreB (greB, PA2859)